MNXR193685: reaction in the MetaNetX namespace

Reaction: UDP-N-acetyl-alpha-D-galactosamine + alpha-L-Rha-(1->4)-alpha-D-Glc-(1->4)-beta-D-Gal-(1->3)-GalNAc-PP-Und = UDP + beta-D-GalNAc-(1->3)-alpha-L-Rha-(1->4)-alpha-D-Glc-(1->4)-beta-D-Gal-(1->3)-GalNAc-PP-Und + H(+)
Mass and charge balanced.
Compounds:
- UDP-N-acetyl-alpha-D-galactosamine (MNXM1100890; chebi:67138), C17H25N3O17P2, charge -2, SMILES CC(=O)N[C@H]1[C@@H](OP(=O)([O-])OP(=O)([O-])OC[C@H]2O[C@@H](N3C=CC(=O)NC3=O)[C@H](O)[C@@H]2O)O[C@H](CO)[C@H](O)[C@@H]1O
- alpha-L-Rha-(1->4)-alpha-D-Glc-(1->4)-beta-D-Gal-(1->3)-GalNAc-PP-Und (MNXM1132742; metacycM:CPD-24106), C81H133NO26P2, charge -2, SMILES CC(=O)N[C@H]1[C@@H](OP(=O)([O-])OP(=O)([O-])OC/C=C(/C)CC/C=C(/C)CC/C=C(/C)CC/C=C(/C)CC/C=C(/C)CC/C=C(/C)CC/C=C(/C)CC/C=C(/C)CC/C=C(\C)CC/C=C(\C)CCC=C(C)C)O[C@H](CO)[C@H](O)[C@@H]1O[C@@H]1O[C@H](CO)[C@H](O[C@H]2O[C@H](CO)[C@@H](O[C@@H]3O[C@@H](C)[C@H](O)[C@@H](O)[C@H]3O)[C@H](O)[C@H]2O)[C@H](O)[C@H]1O
- UDP (MNXM1102128; chebi:58223), C9H11N2O12P2, charge -3, SMILES O=C1C=CN([C@@H]2O[C@H](COP(=O)([O-])OP(=O)([O-])[O-])[C@@H](O)[C@H]2O)C(=O)N1
- beta-D-GalNAc-(1->3)-alpha-L-Rha-(1->4)-alpha-D-Glc-(1->4)-beta-D-Gal-(1->3)-GalNAc-PP-Und (MNXM1132743; metacycM:CPD-24107), C89H146N2O31P2, charge -2, SMILES CC(=O)N[C@H]1[C@H](O[C@@H]2[C@@H](O)[C@H](C)O[C@@H](O[C@H]3[C@H](O)[C@@H](O)[C@@H](O[C@@H]4[C@H](O)[C@@H](O)[C@H](O[C@H]5[C@@H](O)[C@@H](CO)O[C@H](OP(=O)([O-])OP(=O)([O-])OC/C=C(/C)CC/C=C(/C)CC/C=C(/C)CC/C=C(/C)CC/C=C(/C)CC/C=C(/C)CC/C=C(/C)CC/C=C(/C)CC/C=C(\C)CC/C=C(\C)CCC=C(C)C)[C@@H]5NC(C)=O)O[C@@H]4CO)O[C@@H]3CO)[C@@H]2O)O[C@H](CO)[C@H](O)[C@@H]1O
- H(+) (MNXM1; mnx:PROTON), H, charge 1, SMILES [H+]
EC numbers: 2.4.1

The same reaction in each source database:
- MetaCyc RXN-22132: UDP-N-acetyl-alpha-D-galactosamine + alpha-L-Rha-(1->4)-alpha-D-Glc-(1->4)-beta-D-Gal-(1->3)-GalNAc-PP-Und => UDP + beta-D-GalNAc-(1->3)-alpha-L-Rha-(1->4)-alpha-D-Glc-(1->4)-beta-D-Gal-(1->3)-GalNAc-PP-Und + H+
